MDFI: innate immunity interactions
Curated in InnateDB. Organism: Homo sapiens.

BBS2 interacts with MDFI (physical association). two hybrid, PMID 25416956
IQUB interacts with MDFI (physical association). pull down, T cell, embryonic kidney cell line, PMID 16189514; affinity chromatography technology, PMID 16189514
MDFI interacts with AANAT (physical association). two hybrid, PMID 25416956
MDFI interacts with GNAI2 (physical association). pull down, T cell, embryonic kidney cell line, PMID 16189514; affinity chromatography technology, PMID 16189514
MDFI interacts with RABL6 (physical association). pull down, T cell, embryonic kidney cell line, PMID 16189514; affinity chromatography technology, PMID 16189514
PGLS interacts with MDFI (physical association). pull down, T cell, embryonic kidney cell line, PMID 16189514; affinity chromatography technology, PMID 16189514
SIX1 interacts with MDFI (physical association). pull down, epithelial cell, embryonic kidney cell line, PMID 16189514; affinity chromatography technology, PMID 16189514
ZBTB25 interacts with MDFI (physical association). pull down, T cell, embryonic kidney cell line, PMID 16189514; affinity chromatography technology, PMID 16189514